EGR3 and miRNAs involving in signaling pathways and regulatory networks in schizophrenia and nervous system
A Novel microRNA and transcription factor mediated regulatory network in schizophrenia. An-Yuan Guo, et al. BMC Syst Biol. 2010;4:10-10. PMC2834616, Figure 4

Model of EGR3 and miRNAs involving in signaling pathways and regulatory networks in schizophrenia and nervous system. Binding of neurotrophins (BDNF or NGF) to Trk receptors activates multiple signaling pathways, including Ras/MAPK cascade, PKC, PI3K/AKT, and IP3/calcium signaling [,]. Stimulation of NRG1 activates MAPK and PI3K/AKT pathways []. These signal transductions trigger activation of several TFs such as CREB, CBP, EGR1 and EGR3, which subsequently activate their target genes (e.g., EGR3, BCL2 and NPY). Calcium influx through NMDARs activates calcineurin/NFAT signaling pathway, then activates target genes such as EGR3 [,]. EGR3 regulates its target genes (e.g., GABRA4, ARC and NGFR) and miRNAs (e.g., hsa-miR-195 and hsa-miR-20b).

Automatic matches of the figure's words to Homo sapiens gene names (unchecked): NGF, BDNF, NRG1, GAD1, DRD2, EGR3, YWHAH, GRM7, EGR1, NPY, BCL2, ARC, GABRA4, NGFR
